# Xyloylsulfamine
KEGG drug D02438

Properties:
Formula: C15H16N2O3S
Exact mass: 304.0882
Mol weight: 304.37

Efficacy:
Antibacterial

Class:
Antibacterial
DG01787  Sulfonamide antibacterial

Classification:
Drug groups > Antibacterial > DG01787  Sulfonamide antibacterial

Comment:
Sulfonamide

Cross-references:
CAS: 120-34-3
PubChem: 7849496
LigandBox: D02438
NIKKAJI: J5.323F
